DDB1- and CUL4-associated factor 15
KEGG ortholog K11791
Symbol: DCAF15

## Functional classification
  KEGG Orthology (KO) > Brite Hierarchies > Protein families: genetic information processing > Ubiquitin system
  Ubiquitin system > Ubiquitin ligases (E3) > Multi subunit Ring-finger type E3 > Cul4 complex > Target recognizing subunit (DCAF)

## Genes in model organisms
  Homo sapiens (human): DCAF15
  Mus musculus (house mouse): Dcaf15
  Drosophila melanogaster (fruit fly): CG6325
  Rattus norvegicus (rat): Dcaf15
  Danio rerio (zebrafish): dcaf15

## References
  Jin J et al. A family of diverse Cul4-Ddb1-interacting proteins includes Cdt2, which is required for S phase destruction of the replication factor Cdt1. Mol Cell 23:709-21 (2006) PMID:16949367
